Organism: Homo sapiens
Source: CORUM
Cell line: HEK293 cells; JEG-3 cells
Purification: coimmunoprecipitation; far western blotting
Reference: PMID 16184169

Subunits (2):
- CTNNB1 (catenin beta 1): Catenin beta-1
- CDH1 (cadherin 1): Cadherin-1

Complex: Cell-cell junction complex (CDH1, CTNNB1)
Functions: cell-cell junction; cell-cell junction assembly
